Reaction: 1D-myo-inositol 3,4,5,6-tetrakisphosphate + H(+) + ADP = 1D-myo-inositol 3,4,6-trisphosphate + ATP
Mass and charge balanced.
Compounds:
- 1D-myo-inositol 3,4,5,6-tetrakisphosphate (MNXM1101893; chebi:57539), C6H8O18P4, charge -8, SMILES O=P([O-])([O-])O[C@H]1[C@H](OP(=O)([O-])[O-])[C@@H](OP(=O)([O-])[O-])[C@@H](O)[C@@H](O)[C@@H]1OP(=O)([O-])[O-]
- H(+) (MNXM1; mnx:PROTON), H, charge 1, SMILES [H+]
- ADP (MNXM40333; chebi:456216), C10H12N5O10P2, charge -3, SMILES NC1=NC=NC2=C1N=CN2[C@@H]1O[C@H](COP(=O)([O-])OP(=O)([O-])[O-])[C@@H](O)[C@H]1O
- 1D-myo-inositol 3,4,6-trisphosphate (MNXM114099; chebi:189099), C6H9O15P3, charge -6, SMILES O=P([O-])([O-])O[C@H]1[C@H](O)[C@H](O)[C@H](OP(=O)([O-])[O-])[C@@H](OP(=O)([O-])[O-])[C@@H]1O
- ATP (MNXM3; chebi:30616), C10H12N5O13P3, charge -4, SMILES NC1=NC=NC2=C1N=CN2[C@@H]1O[C@H](COP(=O)([O-])OP(=O)([O-])OP(=O)([O-])[O-])[C@@H](O)[C@H]1O

The same reaction in each source database:
- MetaCyc: D-myo-inositol (3,4,6)-trisphosphate + ATP => H+ + D-myo-inositol (3,4,5,6)-tetrakisphosphate + ADP
- ModelSEED: ATP + 1D-myo-inositol (3,4,6)-trisphosphate = ADP + H+ + Inositol 3,4,5,6-tetrakisphosphate

Names: RXN-7204.c; RXN-7204; rxn1231_m

Source identifiers: MetaCyc RXN-7204, ModelSEED rxn24261, ModelSEED rxn32441
MetaNetX MNXR121913
